A KEGG ortholog group

Name of this ortholog: sRNA antisense regulator of IbsA protein
KEGG ortholog K18864
Symbol: sibA

## Genes in model organisms
Escherichia coli K-12 MG1655: sibA
